Reaction: 2 CO2 + protoporphyrinogen IX = O2 + coproporphyrinogen
Not balanced or not checked.
Compounds:
- CO2 (MNXM13; chebi:16526), CO2, charge 0, SMILES O=C=O
- protoporphyrinogen IX (MNXM351; chebi:57307), C34H38N4O4, charge -2, SMILES C=CC1=C2CC3=C(C)C(C=C)=C(CC4=C(C)C(CCC(=O)[O-])=C(CC5=C(CCC(=O)[O-])C(C)=C(CC(=C1C)N2)N5)N4)N3
- O2 (MNXM735438; chebi:15379), O2, charge 0, SMILES O=O
- coproporphyrinogen (MNXM8446; chebi:15438)

The same reaction in each source database:
- ModelSEED: O2 + Coproporphyrinogen = 2 CO2 + ProtoporphyrinogenIX

Names: Coproporphyrinogen III oxidase; HEM13

Source identifiers: ModelSEED rxn12988
MetaNetX MNXR137263
